CRB3 navigates Rab11 trafficking vesicles to promote γTuRC assembly during ciliogenesis.
Source: Biofactoid, through Pathway Commons. Organism: Homo sapiens.
Pathway Commons derived these pairs by rule from the database's reactions. Any PMIDs belong to those reactions, and may not test the pair.

Network:
CEP290 interacts with CRB3.
CRB3 interacts with RAB11A.

Genes (3): CEP290, CRB3, RAB11A